SynGO synapse annotation of Aldoc
Organism: Rattus norvegicus
Type: Gene Ontology causal activity model
Rationale: The localization of Aldolase C (Zebrin II) was examined using immunogold labelling for electron microscopy. Gold particles were abundant in spines and dendrites, and, according to the paper: 'zebrin appeared to be located mainly over cytoplasmic matrix.' Zebrin immunostaining was present only in the dendrites and spines of Purkinje cells.. Experimental description: 'Animals. Wistar rats from Møllegaard Hansen were kept in the animal facility at the Institute of Basic Medical Sciences.'
Gene products: Aldoc

Annotated activities:
1. activity of Aldoc [electron microscopy, immunodetection assay: PMID 9570792]
   occurs in: postsynaptic cytosol (part of cerebellum) [PMID 9570792]